MNXR200836: [Co(II) methylated amine-specific corrinoid protein] reductase

Reaction: 2 Co(I)-[trimethylamine-specific corrinoid protein] + A + ADP + phosphate = AH2 + 2 Co(II)-[trimethylamine-specific corrinoid protein] + ATP + H2O
Not balanced or not checked.
Compounds:
- Co(I)-[trimethylamine-specific corrinoid protein] (MNXM1090254; rheaG:11124)
- A (MNXM35; chebi:13193), H4*, charge 0, SMILES [H][*]([H])([H])[H]
- ADP (MNXM40333; chebi:456216), C10H12N5O10P2, charge -3, SMILES NC1=NC=NC2=C1N=CN2[C@@H]1O[C@H](COP(=O)([O-])OP(=O)([O-])[O-])[C@@H](O)[C@H]1O
- phosphate (MNXM9; chebi:43474), HO4P, charge -2, SMILES [H]OP(=O)([O-])[O-]
- AH2 (MNXM1105763; chebi:17499), H4*, charge 0, SMILES [H][*]([H])([H])[H]
- Co(II)-[trimethylamine-specific corrinoid protein] (MNXM1563221; rheaG:16920)
- ATP (MNXM3; chebi:30616), C10H12N5O13P3, charge -4, SMILES NC1=NC=NC2=C1N=CN2[C@@H]1O[C@H](COP(=O)([O-])OP(=O)([O-])OP(=O)([O-])[O-])[C@@H](O)[C@H]1O
- H2O (WATER; mnx:WATER), H2O, charge 0, SMILES [H]O[H]
EC numbers: 1.16.99.1 ([Co(II) methylated amine-specific corrinoid protein] reductase)

The same reaction in each source database:
- Rhea 65836: 2 Co(II)-[trimethylamine-specific corrinoid protein] + AH2 + ATP + H2O = 2 Co(I)-[trimethylamine-specific corrinoid protein] + A + ADP + phosphate + 3 H(+)
